MNXR153461: F420 Deydrogenase

Reaction: 9 PMF (MNXM01) [side 1] + 5 oxidized coenzyme F420-2 (MNXM1364226) [side 2] + 5 Methanophenazine (reduced) (MNXM5820) [side 2] = 9 PMF (MNXM01) [side 2] + 5 Methanophenazine (oxidized) (MNXM5819) [side 2] + 5 Coenzyme ferredoxin 420-2 (reduced) (MNXM89983) [side 2]
Not balanced or not checked. Transport between compartments.
Compounds:
- PMF (MNXM01; mnx:PMF), H, charge 1, SMILES [H+]
- oxidized coenzyme F420-2 (MNXM1364226; chebi:57922), C29H31N5O18P, charge -5, SMILES C[C@H](OP(=O)([O-])OC[C@@H](O)[C@@H](O)[C@@H](O)CN1C2=CC(O)=CC=C2C=C2C(=O)[N-]C(=O)N=C21)C(=O)N[C@@H](CCC(=O)N[C@@H](CCC(=O)[O-])C(=O)[O-])C(=O)[O-]
- Methanophenazine (reduced) (MNXM5820; biggM:mphenh2)
- Methanophenazine (oxidized) (MNXM5819; biggM:mphen)
- Coenzyme ferredoxin 420-2 (reduced) (MNXM89983; biggM:f420_2h2)

The same reaction in each source database:
- ModelSEED rxn10513 (F420 Deydrogenase; F4D): 1.8 H+ [inside] + coenzyme ferredoxin 420-2 (reduced) [inside] + methanophenazine (oxidized) [inside] = 1.8 H+ [outside] + coenzyme ferredoxin 420-2 (oxidized) [inside] + methanophenazine (reduced) [inside]
